Methylene Blue
Danio rerio, Comparative Toxicogenomics Database, MeSH D008751

Effects on cell and tissue processes:
- [1-Methyl-4-phenyl-1,2,3,6-tetrahydropyridine affects heterocycle metabolic process] which results in increased abundance of Methylene Blue, in Embryo, Nonmammalian (PMID 38925209)
- nicotinamide-beta-riboside inhibits the reaction [[1-Methyl-4-phenyl-1,2,3,6-tetrahydropyridine affects heterocycle metabolic process] which results in increased abundance of Methylene Blue], in Embryo, Nonmammalian (PMID 38925209)
